Pathway figure: Contribution of prostanoid signaling to the evolution of spreading depolarization and the associated cerebral blood flow response
Paper: Contribution of prostanoid signaling to the evolution of spreading depolarization and the associated cerebral blood flow response. Dániel Péter Varga, et al. Sci Rep. 2016;6:31402. PMC4979027, F4
Automatic matches of the figure's words to Homo sapiens gene names (unchecked): PLA2G10, PTGER4, PLA2G12B, PLA2G5, PLA2G2D, PLA2G4A, PLA2G4D, PLA2G12A, PLA2G2C, PLA2G3, PLA2G6, PLA2G2F, PLA2G7, PLA2G1B, PLA2G4C, PLA2G2A, PLA2G2E

Caption: Red arrowheads indicate the sites of pharmacological interventions used. Abbreviations: PLA2, phospholipase A2; COX, cyclooxygenase; EP4, receptor type for prostaglandin E2; PGES, prostaglandin E synthase.
